(S,S)-2-(C-substituted-aminomethyl)-4-acyl-2-oxazoline residue (cpd38717) in ModelSEED biochemistry

formula C5H6N2O2R3, charge 1; SMILES *[NH2+][C@@H](*)C1=N[C@H](C(*)=O)CO1

Synonyms: (4S)-2-[(1S)-1-C-substituted-aminomethyl]-4,5-dihydro-1,3-oxazole-4-acyl residue; a [protein]-(S,S)-2-(C-substituted-aminomethyl)-4-acyl-2-oxazoline; a [protein]-oxazoline

MetaCyc Protein-Oxazoline; ChEBI 145822

Formed in:
- ATP + an L-amino acyl-L-seryl dipeptide residue <=> ADP + Phosphate + H+ + (S,S)-2-(C-substituted-aminomethyl)-4-acyl-2-oxazoline residue (rxn60280)
Consumed in:
- O2 + (S,S)-2-(C-substituted-aminomethyl)-4-acyl-2-oxazoline residue <=> H2O2 + (S)-2-(C-substituted-aminomethyl)-4-acyl-1,3-oxazole residue (rxn59105)